EC 3.4.24.69: bontoxilysin (BRENDA) (part 3 of 11)
Reaction: Limited hydrolysis of proteins of the neuroexocytosis apparatus, synaptobrevin (also known as neuronal vesicle-associated membrane protein, VAMP), synaptosome-associated protein of 25 kDa (SNAP25) or syntaxin. No detected action on small molecule substrates

Segelke, B.; Knapp, M.; Kadkhodayan, S.; Balhorn, R.; Rupp, B. Crystal structure of Clostridium botulinum neurotoxin protease in a product-bound state: Evidence for noncanonical zinc protease activity (2004), Proc. Natl. Acad. Sci. USA, 101, 6888-6893.
Organisms: Clostridium botulinum
Metals and ions: Zinc (evidence for noncanonical zinc protease activity); Zinc (noncanonical zinc protease activity)
Crystal structure: enzyme in a product-bound state, hanging drop vapor diffusion; hanging drop vapor diffusion at 22°C, crystal structure of Clostridium botulinum neurotoxin protease in a product-bound state
Names used: BoNT serotype A; BoNT/A

Zhou, Y.; Singh, B.R. Cloning, high-level expression, single-step purification, and binding activity of His6-tagged recombinant type B botulinum neurotoxin heavy chain transmembrane and binding domain (2004), Protein Expr. Purif., 34, 8-16.
Organisms: Clostridium botulinum
Cloning: His6-tagged recombinant type B botulinum neurotoxin heavy chain transmembrane and binding domain, expression in Escherichia coli BL21
Purification: recombinantly expressed His6-tagged type B botulinum neurotoxin heavy chain transmembrane and binding domain, isolation from Escherichia coli inclusion body, purification, and refolding in a single step by Ni2+ affinity chromatography
Names used: BoNT

Agarwal, R.; Eswaramoorthy, S.; Kumaran, D.; Dunn, J.J.; Swaminathan, S. Cloning, high level expression, purification, and crystallization of the full length Clostridium botulinum neurotoxin type E light chain (2004), Protein Expr. Purif., 34, 95-102.
Organisms: Clostridium botulinum
Substrates and products: synaptosome-associated protein SNAP-25 + H2O -> ?
KM: 37.5 mM for synaptosome-associated protein SNAP-25 (37°C, pH 7.4)
kcat: 11.1 s-1 for synaptosome-associated protein SNAP-25 (37°C, pH 7.4)
Stability: stable in many freeze and thawing processes
Storage: -20°C, HEPES buffer, 10-20% glycerol, stable
Crystal structure: full length Clostridium botulinum neurotoxin type E light chain, sitting drop vapor diffusion method, crystals diffract to better than 2.1 A, crystals belong to space group P2(1)2(1)2 with cell dimensions a = 88.33 A, b = 144.45 A, c = 83.37 A
Cloning: full length Clostridium botulinum neurotoxin type E light chain, expression in Escherichia coli
Purification: full length Clostridium botulinum neurotoxin type E light chain
Names used: Clostridium botulinum neurotoxin type E

Sharma, S.; Zhou, Y.; Singh, B.R. Cloning, expression, and purification of C-terminal quarter of the heavy chain of botulinum neurotoxin type A (2006), Protein Expr. Purif., 45, 288-295.
Organisms: Clostridium botulinum
Protein: botA (P10845)
Cloning: C-terminal quarter of the heavy chain of botulinum neurotoxin type A, expression in Escherichia coli
Purification: C-terminal quarter of the heavy chain of botulinum neurotoxin type A
Names used: botulinum neurotoxin type A

Dux, M.P.; Barent, R.; Sinha, J.; Gouthro, M.; Swanson, T.; Barthuli, A.; Inan, M.; Ross, J.T.; Smith, L.A.; Smith, T.J.; Webb, R.; Loveless, B.; Henderson, I.; Meagher, M.M. Purification and scale-up of a recombinant heavy chain fragment C of botulinum neurotoxin serotype E in Pichia pastoris GS115 (2006), Protein Expr. Purif., 45, 359-367.
Organisms: Clostridium botulinum
Protein: serotype E
Storage: the recombinant enzyme is most stable stored at pH 4.0 in 15 mM succinate
Cloning: expression of heavy chain fragment C of botulinum neurotoxin serotype E in Pichia pastoris
Purification: scale-up, recombinant heavy chain fragment C of botulinum neurotoxin serotype E GS115
Names used: BoNTE; botulinum neurotoxin serotype E

Hasegawa, K.; Watanabe, T.; Sato, H.; Sagane, Y.; Mutoh, S.; Suzuki, T.; Yamano, A.; Kouguchi, H.; Takeshi, K.; Kamaguchi, A.; Fujinaga, Y.; Oguma, K.; Ohyama, T. Characterization of toxin complex produced by a unique strain of Clostridium botulinum serotype D 4947 (2004), Protein J., 23, 371-378.
Organisms: Clostridium botulinum
Protein: serotype D 4947
Molecular weight: 147300 Da (calculated from sequence)
pI: 5.2 (isoelectric focusing); 5.5 (calculated from sequence)

Purcell, A.L.; Hoard-Fruchey, H.M. A capillary electrophoresis method to assay catalytic activity of botulinum neurotoxin serotypes: implications for substrate specificity (2007), Anal. Biochem., 366, 207-217.
Organisms: Clostridium botulinum
Protein: botulinum light chains of serotypes A, B, E, F, and G
Natural substrates and products: SNAP-25 + H2O -> ? (the potent botulinum neurotoxin inhibits neurotransmitter release at cholinergic nerve terminals, causing a descending flaccid paralysis characteristic of the disease botulism)
Substrates and products: development of a rapid assay method to distiguish the enzyme serotypes A, B, E, F, and G, substrate requirements of the different serotypes, overview; SNAP-25 + H2O -> ? (i.e. synaptosomal associated protein of 25 kDa, human substrate, substrate peptide fragment products, overview)
Specific activity: development of a rapid quantitative assay method to distiguish the enzyme serotypes A, B, E, F, and G, evaluation, overview
pH optimum: 7.5 (assay at)
Temperature optimum: 22 °C (aasay at room temperature)
Application: the enzyme can be used as an agent in biowarfare
Names used: BoNT/A; Botulinum neurotoxin

Kaiser, E.; Haug, G.; Hliscs, M.; Aktories, K.; Barth, H. Formation of a biologically active toxin complex of the binary Clostridium botulinum C2 toxin without cell membrane interaction (2006), Biochemistry, 45, 13361-13368.
Organisms: Clostridium botulinum
Natural substrates and products: the cytopathic effect of C2I-C2IIa toxin, e.g. on human HeLa or colon cancer Caco-2 cells, or Vero cells, is higher for the single components compared to the complex
Substrates and products: the enzyme is a binary toxin, which is composed of two separate proteins, the enzyme component C2I is an ADP-ribosyltransferase which modifies G-actin of eukaryotic cells, while the proteolytically activated binding/translocation component C2IIa forms ring-shaped heptamers, which bind to cell receptors and mediate the transport of C2I into the cytosol of target cells. Receptor-bound C2IIa serves as a docking platform for C2I on the cell surface, following assembly of C2I, the toxin complex is taken up via receptor-mediated endocytosis, and finally, C2IIa facilitates translocation of C2I from acidic endosomes into the cytosol, the preformed C2 toxin complex ADP-ribosylates actin in vitro and induces cell rounding, overview
Localisation: extracellular (the enzyme consists of two components, which are both secreted into the target cells or the cell culturemedium, respectively); parasite enzyme component C2IIa forms ring-shaped heptamers, which bind to cell receptors and mediate the transport of component C2I into the cytosol of target cells. Receptor-bound C2IIa serves as a docking platform for C2I on the cell surface, following assembly of C2I, the toxin complex is taken up via receptor-mediated endocytosis, and finally, C2IIa facilitates translocation of C2I from acidic endosomes into the cytosol, overview
Subunits: the enzyme is a binary toxin, which is composed of two separate proteins, the enzyme component C2I and the component C2IIa, overview
pH optimum: 7.4 (assay at)
Temperature optimum: 37 °C (assay at)
Names used: C2 toxin

Jin, R.; Sikorra, S.; Stegmann, C.M.; Pich, A.; Binz, T.; Brunger, A.T. Structural and biochemical studies of botulinum neurotoxin serotype C1 light chain protease: implications for dual substrate specificity (2007), Biochemistry, 46, 10685-10693.
Organisms: Clostridium botulinum, Clostridium tetani
Protein: serotypes A to G [Clostridium botulinum]
Natural substrates and products: clostridial neurotoxins are the causative agents of the neuroparalytic diseases botulism and tetanus blocking neurotransmitter release through specific proteolysis of one of the three soluble N-ethylmaleimide-sensitive-factor attachment protein receptors, SNAP-25, syntaxin, and synaptobrevin, which constitute part of the synaptic vesicle fusion machinery [Clostridium tetani, Clostridium botulinum]
Substrates and products: the catalytic component of the clostridial neurotoxins is their light chain, a Zn2+ endopeptidase, active site structure of serotype C1, substrate and cleavage site specificity of serotypes, overview [Clostridium botulinum]; the catalytic component of the clostridial neurotoxins is their light chain, a Zn2+ endopeptidase, cleavage site specificity, overview [Clostridium tetani]; SNAP-25 + H2O -> ? [Clostridium tetani]; SNAP-25 + H2O -> ? (serotype BoNT/C1-LC exhibits dual specificity toward both syntaxin and SNAP-25, in contrast to other serotypes, due to a distinct pocket S1' near the active site likely achieves the correct register for the cleavage site by only allowing Ala as the P1' residue for both SNAP-25 and syntaxin, activity of the serotype C enzyme BoNT/C1-LC with diverse SNAp-25 substrate mutants, overview) [Clostridium botulinum]; synaptobrevin + H2O -> ? [Clostridium tetani, Clostridium botulinum]; Syntaxin + H2O -> ? [Clostridium tetani]; Syntaxin + H2O -> ? (serotype BoNT/C1-LC exhibits dual specificity toward both syntaxin and SNAP-25, in contrast to other serotypes, due to a distinct pocket S1' near the active site likely achieves the correct register for the cleavage site by only allowing Ala as the P1' residue for both SNAP-25 and syntaxin) [Clostridium botulinum]
Metals and ions: Zn2+ (the catalytic component of the clostridial neurotoxins is their light chain, a Zn2+ endopeptidase) [Clostridium tetani, Clostridium botulinum]
pH optimum: 7.2 (assay at) [Clostridium botulinum]
Temperature optimum: 37 °C (assay at) [Clostridium botulinum]
Crystal structure: purified recombinant His-tagged BoNT/C1-LC, vapour diffusion method, 12 mg/ml protein in 20 mM HEPES, pH 7.4, is mixed with an equal volume of reservoir solution containing 1.6 M sodium formate and 0.1 M sodium citrate, pH 4.6-5.0, 4°C, cryoprotection in the same mother liquor supplemented with 20% glycerol, X-ray structure determination and analysis at 1.75 A resolution, molecular replacement [Clostridium botulinum]
Cloning: expression of C-terminally His-tagged BoNT/C1-LC in Escherichia coli strain M15[pREP4] [Clostridium botulinum]
Purification: recombinant His-tagged BoNT/C1-LC from Escherichia coli strain M15[pREP4] by nickel affinity chromatography [Clostridium botulinum]
Names used: BoNT [Clostridium botulinum]; BoNT/C1-LC [Clostridium botulinum]; Botulinum neurotoxin [Clostridium botulinum]; botulinum neurotoxin serotype C1 light chain protease [Clostridium botulinum]; Tetanus neurotoxin [Clostridium tetani]

Silvaggi, N.R.; Wilson, D.; Tzipori, S.; Allen, K.N. Catalytic features of the botulinum neurotoxin A light chain revealed by high resolution structure of an inhibitory peptide complex (2008), Biochemistry, 47, 5736-5745.
Organisms: Clostridium botulinum
Protein: botA (P10845)
Reaction and mechanism: Limited hydrolysis of proteins of the neuroexocytosis apparatus, synaptobrevin (also known as neuronal vesicle-associated membrane protein, VAMP), synaptosome-associated protein of 25 kDa (SNAP25) or syntaxin. No detected action on small molecule substrates (reaction mechanism)
Natural substrates and products: SNAP-25 + H2O -> ? (BoNT/A-LC is a Zn(II)-dependent metalloprotease that blocks the release of acetylcholine at the neuromuscular junction by cleaving SNAP-25, one of the SNARE proteins required for exocytosis)
Substrates and products: SNAP-25 + H2O -> ? (i.e. synaptosomal associated protein of 25 kDa)
Metals and ions: Zn2+ (BoNT/A-LC is a Zn(II)-dependent metalloprotease, the Zn2+ ion plays a purely catalytic role)
Inhibitors (-): N-Ac-CRATKML (an inhibitory peptide, structure of the serotype A toxin light chain with an inhibitory peptide bound at the catalytic Zn(II) ion, the peptide is bound with the Cys Sgamma atom coordinating the metal ion, overview)
Post-translational modification: proteolytic modification (BoNTs are produced as a single 150 kDa polypeptide chain that is subsequently cleaved by endogenous proteases to give the dichain holotoxin)
Subunits: dimer (1 * 50000, light chain, + 1 * 100000, heavy chain, linked by a disulfide bond)
Molecular weight: 50000 Da (1 * 50000, light chain, + 1 * 100000, heavy chain, linked by a disulfide bond); 100000 Da (1 * 50000, light chain, + 1 * 100000, heavy chain, linked by a disulfide bond); 150000 Da (holotoxin)
Crystal structure: complex between the botulinum neurotoxin A light chain and the inhibitory peptide N-Ac-CRATKML, X-ray diffraction structure determination and analysis at 1.4 A resolution, and in a second approach unliganded enzyme light chain with and without the Zn2+ cofactor bound, X-ray diffraction structure determination and anaylsis at 1.25 A and 1.20 A resolution, respectively, 6-8 mg/ml purified BoNT/ALC, residues 1-425, in 50 mM NaPO4, pH 6.0, and 2 mM EDTA, hanging drop vapor diffusion method, mixing of protein solution with reservoir solution containing 20% PEG 3,350, 0.2 M diammonium tartrate, pH 6.6, and equilibration against 0.5 ml reservoir solution, the crystals are soaked prior to cryo-cooling in the crystallization solution plus 10 mM Zn(NO3)2 for 4.5 h or 5 mM Zn(NO3)2 and 2 mM N-Ac-CRATKML for 23 h, respectively, modeling
Application: drug development (because of the potential for use of the toxin in bioterrorism and the increasingly widespread application of the toxin in the medical field, there is interest in the development of small-molecule inhibitors of the metalloprotease)
Names used: BoNT/A-LC; botulinum neurotoxin A light chain

Kukreja, R.V.; Sharma, S.; Cai, S.; Singh, B.R. Role of two active site Glu residues in the molecular action of botulinum neurotoxin endopeptidase (2007), Biochim. Biophys. Acta, 1774, 213-222.
Organisms: Clostridium botulinum
Natural substrates and products: the enzyme causes neuroparalysis by blocking neurotransmitter release at the neuromuscular junctions; SNAP-25 + H2O -> ? (i.e. synaptosomal associated protein of 25 kDa)
Substrates and products: Glu224 and Glu262 are structurally essential for activity, structure-function relationship, overview
Metals and ions: Zn2+ (a zinc endopeptidase with a active site zinc binding motif HEXXH containing His223, His227, Glu224, and Glu262, structure, overview, thw zinc ion might play a structural role in addition to its catalytic role, overview)
KM: thermodynamics and kinetics of wild-type and mutant enzymes, overview; 0.0086 mM for SNAP-25 (pH 6.0, 37°C, mutant E262Q); 0.0403 mM for SNAP-25 (pH 6.0, 37°C, wild-type enzyme); 0.043 mM for SNAP-25 (pH 6.0, 37°C, mutant E262D)
kcat: 0.042 s-1 for SNAP-25 (pH 6.0, 37°C, mutant E262Q); 0.86 s-1 for SNAP-25 (pH 6.0, 37°C, mutant E262D); 2.134 s-1 for SNAP-25 (pH 6.0, 37°C, wild-type enzyme); 2.94 s-1 for SNAP-25 (pH 6.0, 37°C, wild-type enzyme)
Variants: E224D (site-directed mutagenesis, the mutant shows highly reduced activity compared to the wild-type enzyme); E262D (site-directed mutagenesis, the mutant shows a three-fold reduced activity compared to the wild-type enzyme); E262Q (site-directed mutagenesis, the mutant shows highly reduced activity compared to the wild-type enzyme); an insertion mutant moving Glu224 laterally by one residue is catalytically inactive
Subunits: comparison of wild-type and mutant tertiary structure by circular dichroism, overview
pH optimum: 6 (assay at)
Temperature optimum: 37 °C (assay at)
Names used: BoNT/A LC; botulinum neurotoxin endopeptidase; botulinum neurotoxin type A light chain

Capkova, K.; Yoneda, Y.; Dickerson, T.J.; Janda, K.D. Synthesis and structure-activity relationships of second-generation hydroxamate botulinum neurotoxin A protease inhibitors (2007), Bioorg. Med. Chem. Lett., 17, 6463-6466.
Organisms: Clostridium botulinum
Inhibitors (-): (2E)-3-(2-amino-4-chlorophenyl)-N-hydroxyprop-2-enamide; (2E)-3-(2-bromo-4-chlorophenyl)-N-hydroxyprop-2-enamide; (2E)-3-(4-chloro-2-fluorophenyl)-N-hydroxyprop-2-enamide; (2E)-3-(4-chloro-2-hydroxyphenyl)-N-hydroxyprop-2-enamide; (2E)-3-(4-chloro-2-methoxyphenyl)-N-hydroxyprop-2-enamide; (2E)-3-(4-chloro-2-methylphenyl)-N-hydroxyprop-2-enamide; (2E)-3-(4-chloro-2-nitrophenyl)-N-hydroxyprop-2-enamide; (2E)-3-[4-chloro-2-(iminomethyl)phenyl]-N-hydroxyprop-2-enamide; (2E)-3-[4-chloro-2-(methylsulfanyl)phenyl]-N-hydroxyprop-2-enamide; (2E)-3-[4-chloro-2-(methylsulfonyl)phenyl]-N-hydroxyprop-2-enamide; (2E)-3-[4-chloro-2-(trifluoromethyl)phenyl]-N-hydroxyprop-2-enamide; 2,4-dichlorocinnamic acid hydroxamate; 2-bromo-4-chlorocinnamic acid hydroxamate; 2-methyl-4-chlorocinnamic acid hydroxamate; 2-trifluoromethyl-4-chlorocinnamic acid hydroxamate; 4-chlorocinnamic hydroxamate; 6-bromo-N-hydroxynaphthalene-2-carboxamide; 6-chloro-N-hydroxy-1-benzothiophene-2-carboxamide; 6-chloro-N-hydroxy-1-methyl-1H-indole-2-carboxamide; 6-chloro-N-hydroxy-1H-indene-2-carboxamide; 6-chloro-N-hydroxynaphthalene-2-carboxamide
IC50: 0.0006 mM for (2E)-3-[4-chloro-2-(trifluoromethyl)phenyl]-N-hydroxyprop-2-enamide; 0.0007 mM for (2E)-3-(2-bromo-4-chlorophenyl)-N-hydroxyprop-2-enamide; 0.0008 mM for (2E)-3-(4-chloro-2-methylphenyl)-N-hydroxyprop-2-enamide; 0.0009 mM for 2,4-dichlorocinnamic acid hydroxamate; 0.002 mM for (2E)-3-(4-chloro-2-nitrophenyl)-N-hydroxyprop-2-enamide; 0.0044 mM for (2E)-3-(4-chloro-2-fluorophenyl)-N-hydroxyprop-2-enamide; 0.0051 mM for (2E)-3-[4-chloro-2-(methylsulfanyl)phenyl]-N-hydroxyprop-2-enamide; 0.009 mM for (2E)-3-(4-chloro-2-methoxyphenyl)-N-hydroxyprop-2-enamide; 0.012 mM for (2E)-3-[4-chloro-2-(iminomethyl)phenyl]-N-hydroxyprop-2-enamide; 0.013 mM for (2E)-3-(4-chloro-2-hydroxyphenyl)-N-hydroxyprop-2-enamide; 0.015 mM for 4-chlorocinnamic hydroxamate; 0.017 mM for (2E)-3-[4-chloro-2-(methylsulfonyl)phenyl]-N-hydroxyprop-2-enamide; 0.021 mM for 6-chloro-N-hydroxynaphthalene-2-carboxamide; 0.025 mM for (2E)-3-(2-amino-4-chlorophenyl)-N-hydroxyprop-2-enamide; 0.038 mM for 6-chloro-N-hydroxy-1-methyl-1H-indole-2-carboxamide; 0.041 mM for 6-chloro-N-hydroxy-1H-indene-2-carboxamide; 0.045 mM for 6-chloro-N-hydroxy-1-benzothiophene-2-carboxamide; 0.071 mM for 6-bromo-N-hydroxynaphthalene-2-carboxamide
Names used: BoNT/A; botulinum neurotoxin A protease

Teymoortash, A.; Sommer, F.; Mandic, R.; Schulz, S.; Bette, M.; Aumueller, G.; Werner, J.A. Intraglandular application of botulinum toxin leads to structural and functional changes in rat acinar cells (2007), Br. J. Pharmacol., 152, 161-167.
Organisms: Clostridium botulinum
Natural substrates and products: intraglandular injection of botulinum toxin leads to a transient denervation of the submandibular gland and this is associated with reduced salivary secretion in Wistar rats, which may be due to glandular denervation induced by the inhibition of the soluble N-ethylmaleimide-sensitive fusion protein attachment protein receptors involved in acetylcholine release at the neuroglandular junction and also specially inhibition of those involved in exocytosis of the granula of the acinar cells. Cell organelles and secretory granula show a clear atrophy of the acini, which is more prominent in glands injected with the combination of BoNT/A and B, overview
Names used: BoNT; botulinum toxin

Silvaggi, N.R.; Boldt, G.E.; Hixon, M.S.; Kennedy, J.P.; Tzipori, S.; Janda, K.D.; Allen, K.N. Structures of Clostridium botulinum neurotoxin serotype A light chain complexed with small-molecule inhibitors highlight active-site flexibility (2007), Chem. Biol., 14, 533-542.
Organisms: Clostridium botulinum
Reaction and mechanism: Limited hydrolysis of proteins of the neuroexocytosis apparatus, synaptobrevin (also known as neuronal vesicle-associated membrane protein, VAMP), synaptosome-associated protein of 25 kDa (SNAP25) or syntaxin. No detected action on small molecule substrates (active site structure and structure-function relationship)
Natural substrates and products: SNAP-25 + H2O -> ? (i.e. synaptosomal associated protein of 25 kDa)
Substrates and products: SNAP-25 + H2O -> ? (i.e. synaptosomal associated protein of 25 kDa, all botulinus neurotoxin serotypes cleave the substrate at a unique peptide bond, BoNT/A cleaves SNAP-25 between residues Gln197 and Arg198. Phe194, Ile161, and Asp370 form the S1' subsite responsible for binding the P1' arginine side chain of SNAP-25, overview)
Metals and ions: Zn2+ (binding site structure, a long a helix contains the HEXXH Zn(II)-binding motif, modeling, overview)
Inhibitors (-): 2,4-dichlorocinnamic hydroxamate (binding site and complex structure, overview); 4-chlorocinnamic hydroxamate (binding site and complex structure, overview); L-Arginine hydroxamate (binding site and complex structure, overview)
IC50: 0.0003 mM for 2,4-dichlorocinnamic hydroxamate; 0.015 mM for 4-chlorocinnamic hydroxamate; 0.06 mM for L-Arginine hydroxamate
Crystal structure: purified recombinant His-tagged truncated enzyme, residues 1-424, in complex with inhibitors 4-chlorocinnamic hydroxamate, 2,4-dichlorocinnamic hydroxamate, and L-arginine hydroxamate, hanging drop vapor diffusion method, drops are formed of equal parts BoNT/A-LC(1-424) at 10 mg/ml in 20 mM HEPES, pH 7.5, 50 mM NaCl and well solution containing 10%-15% PEG-2000 monomethyl ether, 0.3M(NH4)2HPO4, 50 mM Tris, pH 8.5, co-crystallization with inhibitor by addition of 0.5 mM ligand to the protein solution, 1.3 days, larger crystals by microseeding, X-ray diffraction structure determination and analysis at 1.9-2.5 A resolution, modeling
Cloning: expression of His-tagged truncated enzyme, residues 1-424, in Escherichia coli strain BL21(DE3)
Purification: recombinant His-tagged truncated enzyme, residues 1-424, from Escherichia coli strain BL21(DE3) by metal ion affinity chromatography
Names used: Clostridium botulinum neurotoxin serotype A light chain

Yerdelen, D.; Koc, F.; Sarica, Y. Effects of botulinum toxin on strength-duration properties (2007), Int. J. Neurosci., 117, 1457-1464.
Organisms: Clostridium botulinum
Natural substrates and products: the neurotoxic enzyme causes the neuroparalytic illness botulism in humans acting as an endopeptidase which cleaves proteins that are necessary for acetylcholine exocytosis, botulinum toxin affets the strength-duration time constant in patients, the toxin acts on the Na+/K+ pump activity, overview
Names used: Botulinum neurotoxin; botulinum toxin

McAllister, L.A.; Hixon, M.S.; Kennedy, J.P.; Dickerson, T.J.; Janda, K.D. Superactivation of the botulinum neurotoxin serotype A light chain metalloprotease: a new wrinkle in botulinum neurotoxin (2006), J. Am. Chem. Soc., 128, 4176-4177.
Organisms: Clostridium botulinum
Natural substrates and products: SNAP-25 + H2O -> ? (i.e. synaptosomal associated protein of 25 kDa)
Activators (+): 5-phenyl-2-acylguanidyl thiophenes (compounds containing a 2-acylthiophene moiety as a zinc-binding functionality, combined with acylguanidyl groups as an arginine side chain mimetic, structure-activity relationship of 5-phenyl-2-acylguanidyl thiophene activators of BoNT LC/A under standard screening conditions, overview); 5-[3-(butylsulfanyl)phenyl]-N-carbamimidoylthiophene-2-carboxamide (4fold activation of BoNT LC/A); 5-[4-(butylsulfanyl)phenyl]-N-carbamimidoylthiophene-2-carboxamide (7fold activation, BoNT LC/A activation profile, overview); identification of a small molecule scaffold based on 2-acyl guanidyl-5-phenyl thiophenes that strongly activates BoNT LC/A catalytic activity through an apparent reduction in KM activator screening, overview; N-carbamimidoyl-5-[3-(ethylsulfanyl)phenyl]thiophene-2-carboxamide (4fold activation of BoNT LC/A); N-carbamimidoyl-5-[3-(methylsulfanyl)phenyl]thiophene-2-carboxamide (3fold activation of BoNT LC/A); N-carbamimidoyl-5-[4-(ethylsulfanyl)phenyl]thiophene-2-carboxamide (3.5fold activation of BoNT LC/A); N-carbamimidoyl-5-[4-(propylsulfanyl)phenyl]thiophene-2-carboxamide (7fold activation of BoNT LC/A)
Names used: BoNT LC/A; Botulinum neurotoxin; botulinum neurotoxin serotype A light chain

Chen, S.; Kim, J.J.; Barbieri, J.T. Mechanism of substrate recognition by botulinum neurotoxin serotype A (2007), J. Biol. Chem., 282, 9621-9627.
Organisms: Clostridium botulinum
Natural substrates and products: SNAP25 + H2O -> ? (i.e. soluble N-ethylmaleimide-sensitive factor attachment protein 25, the enzyme cleaves SNARE proteins, i.e. SNAP receptor proteins, to elicit flaccid paralysis by inhibiting neurotransmitter-carrying vesicle fusion to the plasma membrane of peripheral neurons, overview)
Substrates and products: SNAP25 + H2O -> ? (i.e. soluble N-ethylmaleimide-sensitive factor attachment protein 25, recombinant GST-tagged wild-type and mutant D193A, R198A, R198E, and I171A substrates, full-length and truncated substrate, SNAP25 initially binds along the belt region of BoNT/A, which aligns the P5 residue to the S5 pocket at the periphery of the active site, binding site structures, reaction mechanism, molecular modeling of the LC/A active site domain, overview)
Inhibitors (-): L-Arginine hydroxamate
KM: 0.0083 mM for SNAP25 (pH 7.6, 37°C, recombinant mutant L175A/R177A); 0.009 mM for SNAP25 (pH 7.6, 37°C, recombinant mutant F194A); 0.0092 mM for SNAP25 (pH 7.6, 37°C, recombinant mutant F194A/T220A); 0.011 mM for SNAP25 (pH 7.6, 37°C, recombinant mutant D370R); 0.011 mM for SNAP25 (pH 7.6, 37°C, recombinant mutant L175A); 0.012 mM for SNAP25 (pH 7.6, 37°C, recombinant mutant F163A); 0.012 mM for SNAP25 (pH 7.6, 37°C, recombinant mutant R177A); 0.014 mM for SNAP25 (pH 7.6, 37°C, recombinant mutant D370A); 0.014 mM for SNAP25 (pH 7.6, 37°C, recombinant mutant T176A); 0.016 mM for SNAP25 (pH 7.6, 37°C, recombinant wild-type enzyme); 0.016 mM for SNAP25 (pH 7.6, 37°C, recombinant mutant H269A); 0.017 mM for SNAP25 (pH 7.6, 37°C, recombinant mutant Q162A); 0.019 mM for SNAP25 (pH 7.6, 37°C, recombinant mutant E257A); 0.02 mM for SNAP25 (pH 7.6, 37°C, recombinant mutant T220A); 0.027 mM for SNAP25 (pH 7.6, 37°C, recombinant mutant E257K); 0.053 mM for SNAP25 (pH 7.6, 37°C, recombinant mutant V129A); 0.061 mM for SNAP25 (pH 7.6, 37°C, recombinant mutant C134A); 0.095 mM for SNAP25 (pH 7.6, 37°C, recombinant mutant I115A); 0.098 mM for SNAP25 (pH 7.6, 37°C, recombinant mutant K41A)
kcat: 0.02 s-1 for SNAP25 (pH 7.6, 37°C, recombinant mutant D370R); 0.1 s-1 for SNAP25 (pH 7.6, 37°C, recombinant mutant D370A); 0.1 s-1 for SNAP25 (pH 7.6, 37°C, recombinant mutant E257K); 0.19 s-1 for SNAP25 (pH 7.6, 37°C, recombinant mutant F194A/T220A); 0.2 s-1 for SNAP25 (pH 7.6, 37°C, recombinant mutant F194A); 0.3 s-1 for SNAP25 (pH 7.6, 37°C, recombinant mutant T220A); 0.4 s-1 for SNAP25 (pH 7.6, 37°C, recombinant mutant F163A); 0.7 s-1 for SNAP25 (pH 7.6, 37°C, recombinant mutant L175A); 0.8 s-1 for SNAP25 (pH 7.6, 37°C, recombinant mutant L175A/R177A); 1.1 s-1 for SNAP25 (pH 7.6, 37°C, recombinant mutants R177A and E257A); 1.2 s-1 for SNAP25 (pH 7.6, 37°C, recombinant mutant T176A); 11 s-1 for SNAP25 (pH 7.6, 37°C, recombinant mutants I115A and C134A); 12 s-1 for SNAP25 (pH 7.6, 37°C, recombinant mutants K41A and V129A); 58 s-1 for SNAP25 (pH 7.6, 37°C, recombinant mutant H269A); 60 s-1 for SNAP25 (pH 7.6, 37°C, recombinant wild-type enzyme); 63 s-1 for SNAP25 (pH 7.6, 37°C, recombinant mutant Q162A)
Variants: C134A (site-directed mutagenesis, mutation of a binding site residue, the mutant shows reduced activity compared to the wild-type enzyme); D370A (site-directed mutagenesis, mutation of an S1' pocket residue, the mutant shows reduced activity compared to the wild-type enzyme); D370R (site-directed mutagenesis, mutation of an S1' pocket residue, the mutant shows reduced activity compared to the wild-type enzyme); E257A (site-directed mutagenesis, mutation of an S4' pocket residue, the mutant shows reduced activity compared to the wild-type enzyme); E257K (site-directed mutagenesis, mutation of an S4' pocket residue, the mutant shows reduced activity compared to the wild-type enzyme); F163A (site-directed mutagenesis, mutation of an S1' pocket residue, the mutant shows reduced activity compared to the wild-type enzyme); F194A (site-directed mutagenesis, mutation of an S1' pocket residue, the mutant shows reduced activity compared to the wild-type enzyme); F194A/T220A (site-directed mutagenesis, mutation of S1' pocket residues, the mutant shows reduced activity compared to the wild-type enzyme); H269A (site-directed mutagenesis, the mutant shows unaltered activity compared to the wild-type enzyme); I115A (site-directed mutagenesis, mutation of a binding site residue, the mutant shows reduced activity compared to the wild-type enzyme); K41A (site-directed mutagenesis, mutation of a binding site residue, the mutant shows reduced activity compared to the wild-type enzyme); L175A (site-directed mutagenesis, mutation of an S5 pocket residue, the mutant shows reduced activity compared to the wild-type enzyme); L175A/R177A (site-directed mutagenesis, mutation of S5 pocket residues, the mutant shows reduced activity compared to the wild-type enzyme); Q162A (site-directed mutagenesis, the mutant shows unaltered activity compared to the wild-type enzyme); R177A (site-directed mutagenesis, mutation of an S5 pocket residue, the mutant shows reduced activity compared to the wild-type enzyme); T176A (site-directed mutagenesis, mutation of an S5 pocket residue, the mutant shows reduced activity compared to the wild-type enzyme); T220A (site-directed mutagenesis, mutation of an S1' pocket residue, the mutant shows reduced activity compared to the wild-type enzyme); V129A (site-directed mutagenesis, mutation of a binding site residue, the mutant shows reduced activity compared to the wild-type enzyme)
pH optimum: 7.6 (assay at)
Temperature optimum: 37 °C (assay at)
Names used: BoNT/A; botulinum neurotoxin serotype A

Wang, J.; Meng, J.; Lawrence, G.W.; Zurawski, T.H.; Sasse, A.; Bodeker, M.O.; Gilmore, M.A.; Fernandez-Salas, E.; Francis, J.; Steward, L.E.; Aoki, K.R.; Dolly, J.O. Novel chimeras of botulinum neurotoxin /A and /E unveil contributions from the binding, translocation and protease domains to their functional characteristics (2008), J. Biol. Chem., 283, 16993-17002.
Organisms: Clostridium botulinum
Protein: botE (Q00496) (seven BoNT serotypes A-G)
Natural substrates and products: the seven serotypes A-G potently block neurotransmission by binding to presynaptic receptors, undergoing endocytosis, transferring to the cytosol, and inactivating proteins essential for vesicle fusion, overview; SNAP-25 + H2O -> ? (serotypes BoNT/A and BoNT/E cleave SNAP-25 at distinct sites, BoNT/E blocks neurotransmission faster and more potently)
Substrates and products: SNAP-25 + H2O -> ? (substrate is a recombinant GFP-SNAP-25-(134206)-His6 fusion protein)
Metals and ions: Zn2+
Activators (+): DTT (near-complete conversion of the enzyme SC to a disulfide-linked DC in the presence of DTT)
Variants: construction of BoNT AE and EA chimeras from serotypes BoNT/A and BoNT/E in DC and SC forms, overview, catalytic and physiological properties of the chimeric forms, overview
Subunits: x * 146000, recombinant His-tagged BoNT AE and EA chimeras, SDS-PAGE; near-complete conversion of the SC to a disulfide-linked DCas revealed by the appearance of the HC and LC upon SDS-PAGE in the presence of DTT
Molecular weight: 146000 Da (recombinant His-tagged BoNT AE and EA chimeras, gel filtration)
pH optimum: 7.4 (assay at)
Temperature optimum: 37 °C (assay at)
Cloning: expression of His-tagged BoNT AE and EA chimeras in Escherichia coli strain BL21
Purification: recombinant His-tagged BoNT AE and EA chimeras from Escherichia coli strain BL21 by immobilized metal affinity and adsorption chromatography, followed by gel filtration, to homogeneity, near-complete conversion of the SC to a disulfide-linked DC as revealed by the appearance of the HC and LC upon SDS-PAGE in the presence of DTT
Names used: BoNT; botulinum toxin